ModelSEED model template for microbial. Each reaction is followed by the functional roles that bring it into a model.

H2O + Dutch liquid <=> H+ + Cl- + 2-Chloroethanol (rxn03596; conditional)
H2O + Dichloromethane <=> Formaldehyde + 2 H+ + 2 Cl- (rxn00428; conditional)
H2O + trans-1,3-Dichloropropene <=> H+ + Cl- + trans-3-Chloro-2-propene-1-ol (rxn03668; conditional)
NAD + trans-3-Chloro-2-propene-1-ol <=> NADH + H+ + 3-Chloroallyl aldehyde (rxn14054; conditional)
  requires: alcohol dehydrogenase (EC 1.1.1.1)
H2O + cis-1,3-Dichloropropene <=> H+ + Cl- + cis-3-Chloro-2-propene-1-ol (rxn03669; conditional)
NAD + cis-3-Chloro-2-propene-1-ol <=> NADH + H+ + cis-3-Chloroallyl aldehyde (rxn14089; conditional)
  requires: alcohol dehydrogenase (EC 1.1.1.1)
H2O + trans-3-Chloroacrylic acid <=> H+ + Cl- + 3-Oxopropanoate (rxn06906; conditional)
H+ + 3-Oxopropanoate <=> CO2 + Acetaldehyde (rxn04782; conditional)
Acetaldehyde <=> H2O + Ethyne (rxn03681; conditional)
H2O + ATP + H+ + Ethyne + Reducedferredoxin <=> ADP + Phosphate + Ethylene + Oxidizedferredoxin (rxn06926; conditional)
NADH + O2 + H+ + Ethylene <=> H2O + NAD + Ethylene oxide (rxn03744; conditional)
NAD + CoA + Ethylene oxide <=> NADH + Acetyl-CoA + H+ (rxn03653; gapfilling)
H2O + cis-3-Chloroacrylic acid <=> H+ + Cl- + 3-Oxopropanoate (rxn06907; conditional)
H+ + 1,1-Dichloroethane <=> Cl- + Chloroethane (rxn16017; conditional)
NADH + O2 + H+ + TCE => H2O + NAD + TCE epoxide (rxn16003; conditional)
TCE epoxide <=> CO (rxn16004; gapfilling)
TCE => Chloral (rxn16008; gapfilling)
Chloral => Trichloroacetate (rxn16012; gapfilling)
2 H2O + Trichloroacetate <=> 4 H+ + 3 Cl- + Oxalate (rxn16019; conditional)
TCE => TCE epoxide (rxn16009; gapfilling)
TCE epoxide => Dichloroacetate (rxn16005; gapfilling)
NADH + O2 + H+ + 1,1,1-Trichloroethane => H2O + NAD + Trichloroethanol (rxn16010; conditional)
Trichloroethanol => 2 H+ + Chloral (rxn16011; gapfilling)
H2O + TCE <=> Glyoxalate + 3 Cl- (rxn16013; conditional)
2 H2O + TCE <=> Formate + 3 Cl- (rxn16014; conditional)
H+ + 1,1,1-Trichloroethane <=> Cl- + 1,1-Dichloroethane (rxn16016; conditional)
Chloroethane => Acetaldehyde (rxn16018; conditional)
Pyrroloquinoline-quinone + 2-Chloroethanol <=> PQQH2 + 2-Chloroethanal (rxn03597; conditional)
  requires: alcohol dehydrogenase (cytochrome c) (EC 1.1.2.8)
H2O + NAD + 2-Chloroethanal <=> NADH + 2 H+ + Chloroacetic acid (rxn03598; conditional)
H2O + Ethylene oxide <=> 1,2-Ethanediol (rxn04074; conditional)
  requires: soluble epoxide hydrolase (EC 3.3.2.10)
2-Chloroethanol + 2 Cytochrome cL <=> 2-Chloroethanal + 2 Reduced cytochrome cL (rxn15990; conditional)
  requires: methanol dehydrogenase (cytochrome c) (EC 1.1.2.7)
TCE epoxide => Glyoxalate (rxn16006; gapfilling)
TCE epoxide => Formate (rxn16007; gapfilling)
Trichloroacetate <=> CO2 (rxn16020; gapfilling)

Name of this pathway: Chloroalkane and chloroalkene degradation